MNXR178678: TRANS-RXNBWI-115525.ce

Reaction: PMF [side 1] + Cations [side 2] = PMF [side 2] + Cations [side 1]
Mass and charge balanced. Transport between compartments.

The same reaction in each source database:
- ModelSEED rxn29255 (TRANS-RXNBWI-115525.ce): H+ [inside] + Cations [outside] = H+ [outside] + Cations [inside]
